2-chloro-4-(1-(4-fluorophenyl)-2,5-dimethyl-1H-imidazol-4-ylethynyl)pyridine
Rattus norvegicus, Comparative Toxicogenomics Database, MeSH C000596770

2-chloro-4-(1-(4-fluorophenyl)-2,5-dimethyl-1H-imidazol-4-ylethynyl)pyridine results in increased expression of mRNA:
- Cyp2b2 (PMID 32458970)
